# C6a-C7x:O6a+*-*+O7x:C1b+O6a-C1x+O6a; O1a-O7x:*-C7x:C1b-C1x
KEGG reaction class RC00983 (atom-type changes at the reaction centre, the different atoms and the matched atoms)

[Substrate-product pairs]
gamma-Butyrolactone / 4-Hydroxyacid
epsilon-Caprolactone / 6-Hydroxyhexanoic acid
Deoxylimonate / Deoxylimononic acid D-ring-lactone
5-Valerolactone / 5-Hydroxypentanoate

[Reactions]
gamma-Butyrolactone + H2O <=> 4-Hydroxyacid (R03708)
epsilon-Caprolactone + H2O <=> 6-Hydroxyhexanoic acid (R03751)
Deoxylimonate + H2O <=> Deoxylimononic acid D-ring-lactone (R03803)
5-Valerolactone + H2O <=> 5-Hydroxypentanoate (R10980)

[Pathways]
Caprolactam degradation (rn00930)
Microbial metabolism in diverse environments (rn01120)
Degradation of aromatic compounds (rn01220)

[Orthologs]
gluconolactonase [EC:3.1.1.17] (K01053)
epsilon-lactone hydrolase [EC:3.1.1.83] (K14731)
